# Bezisterim (USAN/INN)
KEGG drug D12932

[Properties]
- Formula: C21H30O3
- Exact mass: 330.2195
- Mol weight: 330.46

[Efficacy]
- Anti-inflammatory

[Targets]
- ERK
- NFKB1

[Pathways of the targets]
- MAPK signaling pathway (hsa04010)
- Chemokine signaling pathway (hsa04062)

[Classification]
- Target-based classification of drugs > Protein kinases > Serine/threonine kinases > CMGC group > ERK
- Target-based classification of drugs > Not elsewhere classified > Genetic information processing > Transcription factor > NFKB1

[Comment]
- Treatment of systemic and neuroinflammatory diseases

[Cross-references]
- CAS: 1001100-69-1
- PubChem: 497621345
